A compound

Properties
  Formula: C25H30O9
  Exact mass: 474.1890
  Mol weight: 474.50

This compound is Robustaol A.
KEGG compound C09968

Cross-references
  CAS: 78411-76-4
  PubChem: 12154
  KNApSAcK: C00003016
  NIKKAJI: J2.771.411K
